Reaction: maltitol (MNXM1371211) + Acceptor (MNXM8975) = 3'-keto-maltitol (MNXM1559602) + a reduced two electron carrier (MNXM36)
Not balanced or not checked.
Compounds:
- maltitol (MNXM1371211; chebi:68428), C12H24O11, charge 0, SMILES OC[C@@H](O)[C@@H](O[C@H]1O[C@H](CO)[C@@H](O)[C@H](O)[C@H]1O)[C@H](O)[C@@H](O)CO
- Acceptor (MNXM8975; keggC:C00028)
- 3'-keto-maltitol (MNXM1559602; metacycM:CPD-25265), C12H22O11, charge 0, SMILES O=C1[C@@H](O)[C@@H](O[C@@H]([C@H](O)[C@@H](O)CO)[C@H](O)CO)O[C@H](CO)[C@H]1O
- a reduced two electron carrier (MNXM36; metacycM:Donor-H2), H4*, charge 0, SMILES [H][*]([H])([H])[H]

The same reaction in each source database:
- MetaCyc: maltitol + an oxidized electron carrier => 3'-keto-maltitol + a reduced two electron carrier

Names: glucoside 3-dehydrogenase (acceptor)
EC numbers: 1.1.99.13 (glucoside 3-dehydrogenase (acceptor))
Source identifiers: MetaCyc RXN-22806
MetaNetX MNXR199555
